CellML model, repository y-d-yamashita/CellML-Compiler: Modelling the Roles of Individual Current Systems in Ventricular Cells and in the SA Node

Publication: PMID 12877767

This model has been curated and unit checked by Alan Garny in collaboration with the model authors and it is known to run in COR to reproduce the published results. It also works in JSim as long as the stimulus protocol is altered.
Different types of ion channel, with their distinct gating and conductance properties, play a unique role in generating membrane excitation. Although the behaviours of single ion channels have been extensively studied experimentally, ionic current interactions make it difficult to deduce their individual roles in membrane excitability. In order to better understand the roles of the individual ion currents, Satoshi Matsuoka et al. have developed a mathematical model of membrane excitation for the ventricular cell.
The Matsuoka et al. mathematical model is a development of previously published cardiac cellular models. The group's general approach to modelling was based on the methods used in the Difrancesco-Noble, 1985 Model and the Luo-Rudy Ventricular Model II (dynamic), 1994. In addition, the compound Kyoto Model of Matsuoka et al. incorporates the Negroni and Lascano (1996) model of cardiac muscle contraction, allowing simulation of sarcomere shortening, and also, the gating model of Shirokov et al. is used for both the fast Na+ and L-type Ca2+ channels.
New experimental data are included, such as new kinetics of the inward rectifier K+ channel, the delayed rectifier K+ channel, and the sustained inward current (for more details on the reaction kinetics, see figure 3 below). Model simulations showed that ion conductance by the L-type Ca2+ channel (ICaL) dominates the membrane conductance during the action potential. Repolarisation occurs as the following currents are sequentially activated: IKs; IKr; and IK1. Agreement between model simulation results and experimental data was taken as supporting evidence for the validity of the model.
The complete original paper reference is cited below:
Role of Individual Ionic Current Systems in Ventricular Cells Hypothesized by a Model Study, Matsuoka S, Sarai N, Kuratomi S, Ono K, and Noma A, 2003, The Japanese Journal of Physiology, 53, 105-123. PubMed ID: 12877767

Component membrane
  values: Vm = -85.9575 millivolt, R = 8.3143 coulomb millivolt per kelvin millimole, T = 310 kelvin, F = 96.4867 coulomb per millimole, Cm = 132 picoF, stim_start = 50 millisecond, stim_end = 1e+06 millisecond, stim_period = 400 millisecond, stim_duration = 2 millisecond, stim_amplitude = -4000 picoA
  i_ext = {stim_amplitude if time >= stim_start and time <= stim_end and time - stim_start - floor((time - stim_start) / stim_period) * stim_period <= stim_duration; otherwise 0}
  d(Vm)/dtime = (-(i_tot + i_ext)) / Cm
  i_tot = i_Na + i_Ca_L + i_Ca_T + i_K1 + i_Kr + i_Ks + i_to + i_I + i_NaK + i_NaCa
  i_I = i_bNSC + i_Cab + i_Kpl + i_lCa + i_KATP
Component external_ion_concentrations
  values: Nao = 140 millimolar, Cao = 1.8 millimolar, Ko = 5.4 millimolar
Component internal_ion_concentrations
  values: Nai = 4.92576 millimolar, Ki = 143.184 millimolar, Vi = 8000 micrometre3, CMDN_max = 0.05 millimolar, K_mCMDN = 0.00238 millimolar, Ca_Total = 0.000401802 millimolar
  b1 = CMDN_max - Ca_Total + K_mCMDN
  c1 = K_mCMDN * Ca_Total
  Cai = (sqrt(b1^2 + 4 * c1) - b1) / 2
  d(Nai)/dtime = (-i_net_Na) / (F * Vi)
  d(Ki)/dtime = (-(i_net_K + i_ext)) / (F * Vi)
  d(Ca_Total)/dtime = (-(i_net_Ca - i_SR_U - i_RyR - i_SR_L)) / (2 * F * Vi) + dCaidt_NL
  i_net_Na = i_Na_Na + i_Ks_Na + i_to_Na + i_CaL_Na + i_bNSC_Na + i_lCa_Na + 3 * i_NaK + 3 * i_NaCa
  i_net_K = i_K1 + i_Kr + i_to_K + i_KATP + i_Ks_K + i_Na_K + i_CaL_K + i_bNSC_K + i_lCa_K + i_Kpl - 2 * i_NaK
  i_net_Ca = i_CaL_Ca + i_Ca_T + i_Cab - 2 * i_NaCa
Component constant_field_equations
  CF_Na = {-Nao if Vm = 0; otherwise F * Vm / (R * T) * (Nai - Nao * exp((-F) * Vm / (R * T))) / (1 - exp((-F) * Vm / (R * T)))}
  CF_Ca = {-Cao if Vm = 0; otherwise 2 * F * Vm / (R * T) * (Cai - Cao * exp((-2) * F * Vm / (R * T))) / (1 - exp((-2) * F * Vm / (R * T)))}
  CF_K = {Ki if Vm = 0; otherwise F * Vm / (R * T) * (Ki - Ko * exp((-F) * Vm / (R * T))) / (1 - exp((-F) * Vm / (R * T)))}
Component ATP_production
  values: ATPi = 4.6571 millimolar, ProducingRate_Max = 0.003 per millisecond, Adenosine_Total = 5 millimolar
  d(ATPi)/dtime = ProducingRate_Max * (Adenosine_Total - ATPi) + dATPdt_NL - i_NaK / (F * Vi) + i_SR_U / (4 * F * Vi)
Component sodium_current
  values: P_Na = 2860 picoA per millimolar
  i_Na = i_Na_Na + i_Na_K
  i_Na_Na = P_Na * CF_Na * p_AP_Na * y
  i_Na_K = 0.1 * P_Na * CF_K * p_AP_Na * y
Component sodium_current_voltage_dependent_gate
  values: p_AP_Na = 1.77965e-05, p_RP_Na = 0.355641, p_AI_Na = 0.40286, k_AI_AP = 8.75e-05 per millisecond
  d(p_RP_Na)/dtime = p_AP_Na * k_AP_RP + p_RI_Na * k_RI_RP - p_RP_Na * (k_RP_RI + k_RP_AP)
  d(p_AP_Na)/dtime = p_RP_Na * k_RP_AP + p_AI_Na * k_AI_AP - p_AP_Na * (k_AP_RP + k_AP_AI)
  d(p_AI_Na)/dtime = p_RI_Na * k_RI_AI + p_AP_Na * k_AP_AI - p_AI_Na * (k_AI_RI + k_AI_AP)
  p_RI_Na = 1 - p_RP_Na - p_AP_Na - p_AI_Na
  k_RP_AP = 1 / (0.1027 * exp((-Vm) / 8) + 0.25 * exp((-Vm) / 50))
  k_AP_RP = 1 / (26 * exp(Vm / 17) + 0.02 * exp(Vm / 800))
  k_AP_AI = 1 / (0.8 * exp((-Vm) / 400))
  k_AI_RI = 1 / (1300 * exp(Vm / 20) + 0.04 * exp(Vm / 800))
  k_RI_AI = 1 / (0.0001027 * exp((-Vm) / 8) + 5 * exp((-Vm) / 400))
  k_RP_RI = 0.01 / (1 + k_AI_AP * k_AP_RP * k_RI_AI / (k_AP_AI * k_RP_AP * k_AI_RI))
  k_RI_RP = 0.01 - k_RP_RI
Component sodium_current_ultra_slow_gate
  values: y = 0.586189
  alpha_y = 1 / (9e+09 * exp(Vm / 5) + 8000 * exp(Vm / 100))
  beta_y = 1 / (0.014 * exp((-Vm) / 5) + 4000 * exp((-Vm) / 100))
  d(y)/dtime = alpha_y * (1 - y) - beta_y * y
Component L_type_Ca_channel
  values: P_CaL = 8712 picoA per millimolar
  i_Ca_L = i_CaL_Na + i_CaL_Ca + i_CaL_K
  i_CaL_Ca = P_CaL * CF_Ca * p_open_CaL
  i_CaL_Na = 1.85e-05 * P_CaL * CF_Na * p_open_CaL
  i_CaL_K = 0.000365 * P_CaL * CF_K * p_open_CaL
  p_open_CaL = p_AP_CaL * (p_U + p_UCa) * y / (1 + (1.4 / ATPi)^3)
Component L_type_Ca_channel_voltage_dependent_gate
  values: p_AP_CaL = 1.5445e-06, p_RP_CaL = 0.996848, p_AI_CaL = 0.000877325, k_AP_AI = 0.004 per millisecond, k_AI_AP = 0.001 per millisecond
  d(p_RP_CaL)/dtime = p_AP_CaL * k_AP_RP + p_RI_CaL * k_RI_RP - p_RP_CaL * (k_RP_RI + k_RP_AP)
  d(p_AP_CaL)/dtime = p_RP_CaL * k_RP_AP + p_AI_CaL * k_AI_AP - p_AP_CaL * (k_AP_RP + k_AP_AI)
  d(p_AI_CaL)/dtime = p_RI_CaL * k_RI_AI + p_AP_CaL * k_AP_AI - p_AI_CaL * (k_AI_RI + k_AI_AP)
  p_RI_CaL = 1 - p_AP_CaL - p_RP_CaL - p_AI_CaL
  k_RP_AP = 1 / (0.27 * exp((-Vm) / 5.9) + 1.5 * exp((-Vm) / 65))
  k_AP_RP = 1 / (480 * exp(Vm / 7) + 2.2 * exp(Vm / 65))
  k_RI_AI = 1 / (0.0018 * exp((-Vm) / 7.4) + 2 * exp((-Vm) / 100))
  k_AI_RI = 1 / (2200000 * exp(Vm / 7.4) + 11 * exp(Vm / 100))
  k_RP_RI = 0.04 / (1 + k_AI_AP * k_AP_RP * k_RI_AI / (k_AP_AI * k_RP_AP * k_AI_RI))
  k_RI_RP = 0.04 - k_RP_RI
Component L_type_Ca_channel_Ca_dependent_gate
  values: p_U = 0.172465, p_UCa = 6.09825e-05, p_C = 0.425075, k_CCa_UCa = 0.0003 per millisecond, k_UCa_CCa = 0.35 per millisecond, k_C_U = 0.143 per millisecond, k_U_C = 0.35 per millisecond, k_U_UCa = 6.954 per millimolar millisecond, k_CCa_C = 0.0042 per millisecond, k_C_CCa = 6.954 per millimolar millisecond
  iCaL = 0.0676 * CF_Ca
  CaDiadic = iCaL * p_open_CaL
  Cacm = Cai - 0.3 * iCaL
  CaEffC = Cacm * p_AP_CaL
  CaEffU = CaEffC + Cai * (1 - p_AP_CaL)
  k_UUCa_Ca = k_U_UCa * CaEffU
  k_CCCa_Ca = k_C_CCa * CaEffC
  d(p_U)/dtime = p_C * k_C_U + p_UCa * k_UCa_U - p_U * (k_UUCa_Ca + k_U_C)
  d(p_UCa)/dtime = p_U * k_UUCa_Ca + p_CCa * k_CCa_UCa - p_UCa * (k_UCa_CCa + k_UCa_U)
  d(p_C)/dtime = p_CCa * k_CCa_C + p_U * k_U_C - p_C * (k_C_U + k_C_CCa * Cacm * p_AP_CaL)
  p_CCa = 1 - p_C - p_U - p_UCa
  k_UCa_U = k_CCa_C * k_C_U * k_U_UCa * k_UCa_CCa / (k_U_C * k_C_CCa * k_CCa_UCa)
Component L_type_Ca_channel_ultra_slow_gate
  values: y = 0.998527
  alpha_y = 1 / (250000 * exp(Vm / 9) + 58 * exp(Vm / 65))
  beta_y = 1 / (1800 * exp((-Vm) / 14) + 66 * exp((-Vm) / 65))
  d(y)/dtime = alpha_y * (1 - y) - beta_y * y
Component T_type_Ca_channel
  values: P_CaT = 612 picoA per millimolar
  i_Ca_T = P_CaT * CF_Ca * y1 * y2
Component T_type_Ca_channel_y1_gate
  values: y1 = 1.68827e-05
  alpha_y1 = 1 / (0.019 * exp((-Vm) / 5.6) + 0.82 * exp((-Vm) / 250))
  beta_y1 = 1 / (40 * exp(Vm / 6.3) + 1.5 * exp(Vm / 10000))
  d(y1)/dtime = alpha_y1 * (1 - y1) - beta_y1 * y1
Component T_type_Ca_channel_y2_gate
  values: y2 = 0.858535
  alpha_y2 = 1 / (62000 * exp(Vm / 10.1) + 30 * exp(Vm / 3000))
  beta_y2 = 1 / (0.0006 * exp((-Vm) / 6.7) + 1.2 * exp((-Vm) / 25))
  d(y2)/dtime = alpha_y2 * (1 - y2) - beta_y2 * y2
Component time_independent_potassium_current
  values: P_K1_0 = 1.146 nanoS per picoF
  i_K1 = g_K1 * (Vm - E_K) * (fO4 + fO3 + fO2) * y
  E_K = R * T / F * ln(Ko / Ki)
  g_K1 = P_K1_0 * Cm * (Ko / 5.4)^0.4
  fB = mu / (mu + lambda)
  fO = lambda / (mu + lambda)
  fO2 = 2 * fO^2 * fB^2
  fO3 = 8 / 3 * fO^3 * fB
  fO4 = fO^4
  mu = 0.75 * exp(0.035 * (Vm - E_K - 10)) / (1 + exp(0.015 * (Vm - E_K - 140)))
  lambda = 3 * exp((-0.048) * (Vm - E_K - 10)) * (1 + exp(0.064 * (Vm - E_K - 38))) / (1 + exp(0.03 * (Vm - E_K - 70)))
Component time_independent_potassium_current_y_gate
  values: y = 0.608057
  alpha_y = 1 / (8000 * exp((Vm - E_K - 97) / 8.5) + 7 * exp((Vm - E_K - 97) / 300))
  beta_y = fO^4 * 1 / (0.00014 * exp((-(Vm - E_K - 97)) / 9.1) + 0.2 * exp((-(Vm - E_K - 97)) / 500))
  d(y)/dtime = alpha_y * (1 - y) - beta_y * y
Component rapid_time_dependent_potassium_current
  values: P_Kr = 0.00864 nanoS per picoF
  i_Kr = g_Kr * (Vm - E_K) * (0.6 * y1 + 0.4 * y2) * y3
  g_Kr = P_Kr * Cm * (Ko / 5.4)^0.2
Component rapid_time_dependent_potassium_current_y1_gate
  values: y1 = 0.00183399
  alpha_y1 = 1 / (20 * exp((-Vm) / 11.5) + 5 * exp((-Vm) / 300))
  beta_y1 = 1 / (160 * exp(Vm / 28) + 200 * exp(Vm / 1000)) + 1 / (2500 * exp(Vm / 20))
  d(y1)/dtime = alpha_y1 * (1 - y1) - beta_y1 * y1
Component rapid_time_dependent_potassium_current_y2_gate
  values: y2 = 0.204431
  alpha_y2 = 1 / (200 * exp((-Vm) / 13) + 20 * exp((-Vm) / 300))
  beta_y2 = 1 / (1600 * exp(Vm / 28) + 2000 * exp(Vm / 1000)) + 1 / (10000 * exp(Vm / 20))
  d(y2)/dtime = alpha_y2 * (1 - y2) - beta_y2 * y2
Component rapid_time_dependent_potassium_current_y3_gate
  values: y3 = 0.967888
  alpha_y3 = 1 / (10 * exp(Vm / 17) + 2.5 * exp(Vm / 300))
  beta_y3 = 1 / (0.35 * exp((-Vm) / 17) + 2 * exp((-Vm) / 150))
  d(y3)/dtime = alpha_y3 * (1 - y3) - beta_y3 * y3
Component slow_time_dependent_potassium_current
  values: P_Ks_K = 5.04 picoA per millimolar, P_Ks_Na = 0.2016 picoA per millimolar
  i_Ks = i_Ks_Na + i_Ks_K
  i_Ks_K = P_Ks_K * CF_K * y1^2 * (0.9 * y2 + 0.1)
  i_Ks_Na = P_Ks_Na * CF_Na * y1^2 * (0.9 * y2 + 0.1)
Component slow_time_dependent_potassium_current_y1_gate
  values: y1 = 0.0973879
  alpha_y1 = 1 / (85 * exp((-Vm) / 10.5) + 370 * exp((-Vm) / 62))
  beta_y1 = 1 / (1450 * exp(Vm / 20) + 260 * exp(Vm / 100))
  d(y1)/dtime = alpha_y1 * (1 - y1) - beta_y1 * y1
Component slow_time_dependent_potassium_current_y2_gate
  values: y2 = 0.0974535, beta_y2 = 0.004444 per millisecond
  alpha_y2 = 3.7 * Cai
  d(y2)/dtime = alpha_y2 * (1 - y2) - beta_y2 * y2
Component transient_outward_current
  values: P_to_K = 0.033 picoA per millimolar, P_to_Na = 0.00297 picoA per millimolar
  i_to = i_to_Na + i_to_K
  i_to_K = P_to_K * CF_K * y1^3 * y2
  i_to_Na = P_to_Na * CF_Na * y1^3 * y2
Component transient_outward_current_y1_gate
  values: y1 = 0.000795688
  alpha_y1 = 1 / (11 * exp((-Vm) / 28) + 0.2 * exp((-Vm) / 400))
  beta_y1 = 1 / (4.4 * exp(Vm / 16) + 0.2 * exp(Vm / 500))
  d(y1)/dtime = alpha_y1 * (1 - y1) - beta_y1 * y1
Component transient_outward_current_y2_gate
  values: y2 = 0.999913
  alpha_y2 = 0.0038 * exp((-(Vm + 13.5)) / 11.3) / (1 + 0.051335 * exp((-(Vm + 13.5)) / 11.3))
  beta_y2 = 0.0038 * exp((Vm + 13.5) / 11.3) / (1 + 0.067083 * exp((Vm + 13.5) / 11.3))
  d(y2)/dtime = alpha_y2 * (1 - y2) - beta_y2 * y2
Component background_NSC_current
  values: P_bNSC = 0.385 picoA per millimolar
  i_bNSC = i_bNSC_K + i_bNSC_Na
  i_bNSC_K = 0.4 * P_bNSC * CF_K
  i_bNSC_Na = P_bNSC * CF_Na
Component background_Kpl_current
  i_Kpl = {P_Kpl * CF_K * 13.0077 if Vm = -3; otherwise P_Kpl * CF_K * (Vm + 3) / (1 - exp((-(Vm + 3)) / 13))}
  P_Kpl = 0.00011 * (Ko / 5.4)^0.16
Component background_lCa_current
  values: P_lCa = 0.11 picoA per millimolar
  i_lCa = i_lCa_K + i_lCa_Na
  i_lCa_K = P_lCa * CF_K * p_open
  i_lCa_Na = P_lCa * CF_Na * p_open
  p_open = 1 / (1 + (0.0012 / Cai)^3)
Component background_KATP_current
  values: P_KATP = 0.0236 nanoS per picoF, N = 2333 picoF
  i_KATP = gamma * (Vm - E_K) * p_open
  gamma = P_KATP * N * (Ko / 1)^0.24
  p_open = 0.8 / (1 + (ATPi / 0.1)^2)
Component background_Cab_current
  values: P_Cab = 0.04 picoA per millimolar
  i_Cab = P_Cab * CF_Ca
Component sodium_calcium_exchanger
  values: k3 = 1 per millisecond, k4 = 1 per millisecond, Km_Nai = 8.75 millimolar, Km_Nao = 87.5 millimolar, Km_Cai = 0.00138 millimolar, Km_Cao = 1.38 millimolar, P_NaCa = 6.81 picoA per picoF, Partition = 0.32
  i_NaCa = P_NaCa * Cm * 1 * (k1 * p_E1Na * y - k2 * p_E2Na * (1 - y))
  p_E1Na = 1 / (1 + (Km_Nai / Nai)^3 * (1 + Cai / Km_Cai))
  p_E2Na = 1 / (1 + (Km_Nao / Nao)^3 * (1 + Cao / Km_Cao))
  p_E1Ca = 1 / (1 + Km_Cai / Cai * (1 + (Nai / Km_Nai)^3))
  p_E2Ca = 1 / (1 + Km_Cao / Cao * (1 + (Nao / Km_Nao)^3))
  k1 = 1 * exp(Partition * F * Vm / (R * T))
  k2 = 1 * exp((Partition - 1) * F * Vm / (R * T))
Component sodium_calcium_exchanger_y_gate
  values: y = 0.989179
  alpha_y = k2 * p_E2Na + k4 * p_E2Ca
  beta_y = k1 * p_E1Na + k3 * p_E1Ca
  d(y)/dtime = alpha_y * (1 - y) - beta_y * y
Component sodium_potassium_pump
  values: k2 = 0.04 per millisecond, k3 = 0.01 per millisecond, k4 = 0.165 per millisecond, Km_Nai = 4.05 millimolar, Km_Nao = 69.8 millimolar, Km_Ki = 32.88 millimolar, Km_Ko = 0.258 millimolar, Km_ATP = 0.094 millimolar, P_NaK = 21 picoA per picoF
  i_NaK = P_NaK * Cm * 1 * (k1 * p_E1Na * y - k2 * p_E2Na * (1 - y))
  p_E1Na = 1 / (1 + (Km_Nai / Nai)^1.06 * (1 + (Ki / Km_Ki)^1.12))
  p_E2Na = 1 / (1 + (Km_Nao / Nao_Eff)^1.06 * (1 + (Ko / Km_Ko)^1.12))
  p_E1K = 1 / (1 + (Km_Ki / Ki)^1.12 * (1 + (Nai / Km_Nai)^1.06))
  p_E2K = 1 / (1 + (Km_Ko / Ko)^1.12 * (1 + (Nao_Eff / Km_Nao)^1.06))
  k1 = 0.37 / (1 + Km_ATP / ATPi)
  Nao_Eff = Nao * exp((-0.82) * F * Vm / (R * T))
Component sodium_potassium_pump_y_gate
  values: y = 0.591075
  alpha_y = k2 * p_E2Na + k4 * p_E2K
  beta_y = k1 * p_E1Na + k3 * p_E1K
  d(y)/dtime = alpha_y * (1 - y) - beta_y * y
Component SR_calcium_pump
  values: k1 = 0.01 per millisecond, k3 = 1 per millisecond, k4 = 0.01 per millisecond, Km_CaSR = 0.08 millimolar, Km_CaCyto = 0.0008 millimolar, Km_ATP = 0.1 millimolar, i_max = 162500 picoA
  i_SR_U = i_max * 1 * (k1 * p_E1Ca * y - k2 * p_E2Ca * (1 - y))
  p_E1Ca = 1 / (1 + Km_CaSR / Caup)
  p_E2Ca = 1 / (1 + Km_CaCyto / Cai)
  p_E1 = 1 - p_E1Ca
  p_E2 = 1 - p_E2Ca
  k2 = 1 / (1 + Km_ATP / ATPi)
Component SR_calcium_pump_y_gate
  values: y = 0.461084
  alpha_y = k2 * p_E2Ca + k4 * p_E2
  beta_y = k1 * p_E1Ca + k3 * p_E1
  d(y)/dtime = alpha_y * (1 - y) - beta_y * y
Component RyR_channel
  values: P_RyR = 62000 picoA per millimolar, k4 = 0.000849 per millisecond, p_open_RyR = 0.000343144, p_close_RyR = 0.191352, Diadid_Factor = -150 per picoA millisecond
  i_RyR = P_RyR * (Carel - Cai) * p_open_RyR
  d(p_open_RyR)/dtime = p_close_RyR * k1 - p_open_RyR * k2
  d(p_close_RyR)/dtime = k3 * (1 - (p_open_RyR + p_close_RyR)) - (k1 + k4) * p_close_RyR
  k1 = 280000 * (Cai / 1)^2 + Diadid_Factor * CaDiadic
  k2 = 0.08 / (1 + 0.36 / Carel)
  k3 = 0.000377 * (Carel / 1)^2
Component SR_T_current
  values: P_SR_T = 386 picoA per millimolar
  i_SR_T = P_SR_T * (Caup - Carel)
Component SR_L_current
  values: P_SR_L = 459 picoA per millimolar
  i_SR_L = P_SR_L * (Caup - Cai)
Component Ca_concentrations_in_SR
  values: Ca_Total = 9.45574 millimolar, Caup = 2.61171 millimolar, V_rel = 160 micrometre3, V_up = 400 micrometre3, CSQN_max = 10 millimolar, K_mCSQN = 0.8 millimolar
  b1 = CSQN_max - Ca_Total + K_mCSQN
  c1 = K_mCSQN * Ca_Total
  Carel = (sqrt(b1^2 + 4 * c1) - b1) / 2
  d(Ca_Total)/dtime = (i_SR_T - i_RyR) / (2 * F * V_rel)
  d(Caup)/dtime = (-i_SR_U - i_SR_T - i_SR_L) / (2 * F * V_up)
Component NL_model
  values: pCa = 0.024909, pCaCB = 0.00199015, pCB = 0.000429418, T_t = 0.07 millimolar, Y_1 = 39 per millimolar millisecond, Y_2 = 0.0039 per millisecond, Y_3 = 0.03 per millisecond, Y_4 = 0.12 per millisecond, Y_d = 0.027 millisecond per micrometre2, Z_1 = 0.03 per millisecond, Z_2 = 0.0039 per millisecond, Z_3 = 1560 per millimolar millisecond, L_a = 1.17 micrometre, L = 0.96238 micrometre, X = 0.957375 micrometre, KForceEC = 140000 mN per mm2 micrometre5, ZeroForceEL = 0.97 micrometre, KForceLinearEc = 200 mN per mm2 micrometre, ForceFactor = 1.8e+06 mN per mm2 micrometre millimolar, B = 1.2 per millisecond, h_c = 0.005 micrometre
  h = L - X
  p = 1 - pCa - pCaCB - pCB
  Q_b = Y_1 * Cai * p - Z_1 * pCa
  EffFraction = exp((-20) * (L - L_a)^2)
  Q_a = Y_2 * pCa * EffFraction - Z_2 * pCaCB
  Q_r = Y_3 * pCaCB - Z_3 * pCB * Cai
  Q_d = Y_4 * pCB
  Q_d1 = Y_d * _X^2 * pCB
  Q_d2 = Y_d * _X^2 * pCaCB
  d(pCa)/dtime = Q_b - Q_a
  d(pCaCB)/dtime = Q_a - Q_r - Q_d2
  d(pCB)/dtime = Q_r - Q_d - Q_d1
  dCaidt = T_t * (Q_d2 + Q_r - Q_b)
  dATPdt = (-0.4) * pCaCB * T_t
  CBBound = T_t * (pCaCB + pCB)
  NewCBF = ForceFactor * CBBound
  ForceEcomp = KForceEC * (ZeroForceEL - L)^5 + KForceLinearEc * (ZeroForceEL - L)
  ForceCB = NewCBF * h
  ForceExt = -ForceEcomp + ForceCB
  d(X)/dtime = B * (h - h_c)
  _X = B * (h - h_c)